Organism: Escherichia coli O1:K1 / APEC

Sub-pathway: 1,4-dihydroxy-2-naphthoate from chorismate
Step 2 of 7: 2-succinyl-5-enolpyruvyl-6-hydroxy-3-cyclohexene-1-carboxylate synthase, gene menD (Ecok1_21620), UniProt A1ADB6, EC 2.2.1.9
  isochorismate + 2-oxoglutarate + H(+) = 5-enolpyruvoyl-6-hydroxy-2-succinyl-cyclohex-3-ene-1-carboxylate + CO2 [RHEA:25593]
  Cofactors: Mg(2+), Mn(2+), thiamine diphosphate
  Function: Catalyzes the thiamine diphosphate-dependent decarboxylation of 2-oxoglutarate and the subsequent addition of the resulting succinic semialdehyde-thiamine pyrophosphate anion to isochorismate to yield 2-succinyl-5-enolpyruvyl-6-hydroxy-3-cyclohexene-1-carboxylate (SEPHCHC).
  Evidence for the pathway: by sequence model
Step 3 of 7: 2-succinyl-6-hydroxy-2,4-cyclohexadiene-1-carboxylate synthase, gene menH (Ecok1_21610), UniProt A1ADB5, EC 4.2.99.20
  5-enolpyruvoyl-6-hydroxy-2-succinyl-cyclohex-3-ene-1-carboxylate = (1R,6R)-6-hydroxy-2-succinyl-cyclohexa-2,4-diene-1-carboxylate + pyruvate [RHEA:25597]
  Evidence for the pathway: by sequence model
Step 4 of 7: o-succinylbenzoate synthase, gene menC (Ecok1_21590), UniProt A1ADB3, EC 4.2.1.113
  (1R,6R)-6-hydroxy-2-succinyl-cyclohexa-2,4-diene-1-carboxylate = 2-succinylbenzoate + H2O [RHEA:10196]
  Cofactors: a divalent metal cation
  Evidence for the pathway: by sequence model

Pathway: 1,4-dihydroxy-2-naphthoate biosynthesis (quinol/quinone metabolism) in Escherichia coli O1:K1 / APEC.
